Organism: Wolinella succinogenes (strain ATCC 29543 / DSM 1740 / CCUG 13145 / JCM 31913 / LMG 7466 / NCTC 11488 / FDC 602W) (Vibrio succinogenes)

Sub-pathway: AMP from ADP
Step 1 of 1: Adenylate kinase, gene adk (WS1782), UniProt Q7M8A5, EC 2.7.4.3
  AMP + ATP = 2 ADP [RHEA:12973]
  Location: Cytoplasm
  Function: Catalyzes the reversible transfer of the terminal phosphate group between ATP and AMP. Plays an important role in cellular energy homeostasis and in adenine nucleotide metabolism.
  Evidence for the pathway: by sequence model

Sub-pathway: AMP from adenine
Step 1 of 1: Adenine phosphoribosyltransferase, gene apt (WS1350), UniProt Q7M8W8, EC 2.4.2.7
  AMP + diphosphate = 5-phospho-alpha-D-ribose 1-diphosphate + adenine [RHEA:16609]
  Location: Cytoplasm
  Function: Catalyzes a salvage reaction resulting in the formation of AMP, that is energically less costly than de novo synthesis.
  Evidence for the pathway: by sequence model

Pathway: AMP biosynthesis via salvage pathway (purine metabolism) in Wolinella succinogenes (strain ATCC 29543 / DSM 1740 / CCUG 13145 / JCM 31913 / LMG 7466 / NCTC 11488 / FDC 602W) (Vibrio succinogenes).
